Type: protein
Organism: Homo sapiens

Curated causal relations that act on it:
1. BRCA2 (Breast cancer type 2 susceptibility protein) up-regulates [this protein] by binding.
  Evidence (PMID 24485656; Homo sapiens): Palb2 and brca2 interact with pol_ and are required to sustain the recruitment of pol_ at blocked replication forks. Palb2 and brca2 stimulate pol_-dependent dna synthesis on d loop substrates
2. PALB2 (Partner and localizer of BRCA2) up-regulates [this protein] by binding.
  Evidence (PMID 24485656; Homo sapiens): Palb2 and brca2 interact with pol_ and are required to sustain the recruitment of pol_ at blocked replication forks. Palb2 and brca2 stimulate pol_-dependent dna synthesis on d loop substrates
3. ATR (Serine/threonine-protein kinase ATR) up-regulates [this protein] by phosphorylation at Ser601 (EMDLAHNsQSMHASS).
  Evidence (PMID 21242293; Homo sapiens): Atr-mediated phosphorylation of dna polymerase _ is needed for efficient recovery from uv damage. We show that, after uv irradiation, pol_ becomes phosphorylated at ser601 by the ataxia-telangiectasia mutated and rad3-related (atr) kinase. Atr-dependent phosphorylation of pol_ is necessary to restore normal survival and postreplication repair
4. RCHY1 (RING finger and CHY zinc finger domain-containing protein 1) down-regulates the activity of [this protein] by monoubiquitination at Lys694 (SPLACTNkRPRPEGM), Lys682 (SAVSHQGkRNPKSPL), Lys709 (QTLESFFkPLTH), Lys686 (HQGKRNPkSPLACTN).
  Evidence (PMID 21791603; Homo sapiens): Pirh2 E3 ubiquitin ligase monoubiquitinates [this protein] to suppress translesion DNA synthesis. Specifically, we show that Pirh2, a target of the p53 tumor suppressor, monoubiquitinates [this protein] at one of multiple lysine residues.we show that monoubiquitination of [this protein] alters the ability of [this protein] to translocate to replication foci for translesion DNA synthesis of UV-induced DNA lesions.These results suggest that Pirh2 monoubiquitinates [this protein] at one of the four lysine residues (K682, K686, K694, and K709).

Regulated entity: POLH
Identifier: Q9Y253
Protein name: DNA polymerase eta